NDUFB6 (Homo sapiens): relations recorded in PhosphoSitePlus

NDUFB6 has its phosphorylation controlled by CDK1 [PMID 21712546, 24746669, 25159151].